rucaparib
Homo sapiens, Comparative Toxicogenomics Database, MeSH C531549

Rucaparib results in increased expression of protein:
- CASP3 (PMID 30612311)

Rucaparib affects the expression of protein:
- H2AX (PMID 30612311)

Rucaparib results in decreased expression of protein:
- PARP1 (PMID 30612311)

Rucaparib results in decreased activity of protein:
- PARP2 (PMID 28001384)

Rucaparib results in increased phosphorylation of protein:
- SRC (PMID 32927276)

Rucaparib binds to protein:
- TNKS2 (PMID 28001384)

Interactions in context:
- BCL2L1 protein affects the susceptibility to rucaparib (PMID 32927276)
- BRCA1 protein affects the susceptibility to rucaparib (PMID 32927276)
- BRD4 protein affects the susceptibility to rucaparib (PMID 32927276)
- [Irinotecan co-treated with rucaparib] results in increased expression of CASP3 protein (PMID 30612311)
- [rucaparib co-treated with Dasatinib] results in decreased expression of CCND1 protein (PMID 32927276)
- CDK9 protein affects the susceptibility to rucaparib (PMID 32927276)
- [Irinotecan co-treated with rucaparib] results in increased expression of H2AX protein (PMID 30612311)
- [rucaparib co-treated with CPI-0610] results in increased expression of H2AX protein (PMID 32927276)
- [rucaparib co-treated with Dasatinib co-treated with CPI-0610] results in increased expression of H2AX protein (PMID 32927276)
- [rucaparib co-treated with Dasatinib] results in increased expression of H2AX protein (PMID 32927276)
- [Irinotecan co-treated with rucaparib] results in decreased expression of MKI67 protein (PMID 30612311)
- rucaparib binds to and results in decreased activity of PARP1 protein (PMID 28001384)
- [rucaparib co-treated with Dasatinib co-treated with CPI-0610] results in increased cleavage of PARP1 protein (PMID 32927276)
- rucaparib inhibits the reaction [Irinotecan results in increased expression of PARP1 protein] (PMID 30612311)
- rucaparib promotes the reaction [navitoclax results in increased cleavage of PARP1 protein] (PMID 32927276)
- [Irinotecan co-treated with rucaparib] results in decreased expression of RPS6KB1 protein (PMID 30612311)
- [rucaparib co-treated with Dasatinib] results in decreased phosphorylation of SRC protein (PMID 32927276)
- SRC protein affects the susceptibility to rucaparib (PMID 32927276)

Effects on cell and tissue processes:
- [Irinotecan co-treated with rucaparib] results in increased apoptotic process, in Cecum, Cell Line, Tumor (PMID 30612311)
- 4-(2,6-dichlorobenzoylamino)-1H-pyrazole-3-carboxylic acid piperidin-4-ylamide promotes the reaction [[rucaparib co-treated with CPI-0610] results in decreased cell population proliferation], in Ovary, Cell Line, Tumor (PMID 32927276)
- Dasatinib promotes the reaction [[rucaparib co-treated with CPI-0610] results in decreased cell population proliferation], in Ovary, Cell Line, Tumor (PMID 32927276)
- [rucaparib co-treated with CPI-0610] results in decreased cell population proliferation, in Ovary, Cell Line, Tumor (PMID 32927276)
- [rucaparib co-treated with Dasatinib] results in decreased cell population proliferation, in Ovary, Cell Line, Tumor (PMID 32927276)
- 4-(1-acetyl-4-((4-chlorophenyl)amino)-2-methyl-1,2,3,4-tetrahydroquinolin-6-yl)benzoic acid promotes the reaction [rucaparib results in decreased cellular metabolic process], in Ovary, Cell Line, Tumor (PMID 32927276)
- 4-(2,6-dichlorobenzoylamino)-1H-pyrazole-3-carboxylic acid piperidin-4-ylamide promotes the reaction [rucaparib results in decreased cellular metabolic process], in Ovary, Cell Line, Tumor (PMID 32927276)
- BAX protein affects the reaction [[rucaparib results in increased susceptibility to Irinotecan] which results in decreased cellular metabolic process], in HCT116 Cells (PMID 30612311)
- CDKN1A protein affects the reaction [[rucaparib results in increased susceptibility to Irinotecan] which results in decreased cellular metabolic process], in HCT116 Cells (PMID 30612311)
- CPI-0610 promotes the reaction [rucaparib results in decreased cellular metabolic process], in Ovary, Cell Line, Tumor (PMID 32927276)
- CPI203 promotes the reaction [rucaparib results in decreased cellular metabolic process], in Ovary, Cell Line, Tumor (PMID 32927276)
- Dasatinib promotes the reaction [rucaparib results in decreased cellular metabolic process], in Ovary, Cell Line, Tumor (PMID 32927276)
- INCB054329 promotes the reaction [rucaparib results in decreased cellular metabolic process], in Ovary, Cell Line, Tumor (PMID 29567272)
- (+)-JQ1 compound promotes the reaction [rucaparib results in decreased cellular metabolic process], in Ovary, Cell Line, Tumor (PMID 32927276)
- navitoclax promotes the reaction [rucaparib results in decreased cellular metabolic process], in Ovary, Cell Line, Tumor (PMID 32927276)
- OTX015 promotes the reaction [rucaparib results in decreased cellular metabolic process], in Ovary, Cell Line, Tumor (PMID 32927276)
- PTEN protein affects the reaction [[rucaparib results in increased susceptibility to Irinotecan] which results in decreased cellular metabolic process], in HCT116 Cells (PMID 30612311)
- [rucaparib co-treated with CPI-0610] results in decreased cellular metabolic process, in Ovary, Cell Line, Tumor (PMID 32927276)
- rucaparib promotes the reaction [Irinotecan results in decreased cellular metabolic process], in Colon, Cell Line, Tumor (PMID 30612311)
- rucaparib results in decreased cellular metabolic process, in Colon, Cell Line, Tumor (PMID 30612311)
- rucaparib results in decreased cellular metabolic process, in HCT116 Cells (PMID 30612311)
- rucaparib results in decreased cellular metabolic process, in Ovary, Cell Line, Tumor (PMID 29567272, 32927276)
- [rucaparib results in increased susceptibility to Irinotecan] which results in decreased cellular metabolic process, in Colon, Cell Line, Tumor (PMID 30612311)
- [rucaparib results in increased susceptibility to Irinotecan] which results in decreased cellular metabolic process, in HCT116 Cells (PMID 30612311)
- TP53 protein affects the reaction [[rucaparib results in increased susceptibility to Irinotecan] which results in decreased cellular metabolic process], in HCT116 Cells (PMID 30612311)
- [[Irinotecan co-treated with rucaparib] results in increased negative regulation of mitotic cell cycle] which affects G2/M transition of mitotic cell cycle, in Cecum, Cell Line, Tumor (PMID 30612311)
- [[Irinotecan co-treated with rucaparib] results in increased negative regulation of mitotic cell cycle] which affects mitotic S phase, in Rectum, Cell Line, Tumor (PMID 30612311)
- [rucaparib results in increased response to X-ray] which results in increased negative regulation of DNA repair, in Neuroglia, Cell Line, Tumor (PMID 27515310)
- [rucaparib results in increased response to X-ray] which results in increased negative regulation of DNA repair, in Neural Stem Cells, Cell Line, Tumor (PMID 27515310)
- [rucaparib results in increased response to X-ray] which results in increased negative regulation of G2/M transition of mitotic cell cycle, in Neuroglia, Cell Line, Tumor (PMID 27515310)
- [rucaparib results in increased response to X-ray] which results in increased negative regulation of G2/M transition of mitotic cell cycle, in Neural Stem Cells, Cell Line, Tumor (PMID 27515310)
- [Irinotecan co-treated with rucaparib] results in increased negative regulation of mitotic cell cycle, in Rectum, Cell Line, Tumor (PMID 30612311)
- [Irinotecan co-treated with rucaparib] results in increased negative regulation of mitotic cell cycle, in Cecum, Cell Line, Tumor (PMID 30612311)
- [[rucaparib results in increased response to antineoplastic agent] which results in increased susceptibility to 3-Iodobenzylguanidine] which results in increased positive regulation of cell death, in Neural Stem Cells, Cell Line, Tumor (PMID 27515310)
- [rucaparib results in increased response to X-ray] which results in increased positive regulation of cell death, in Neuroglia, Cell Line, Tumor (PMID 27515310)
- [rucaparib results in increased response to X-ray] which results in increased positive regulation of cell death, in Neural Stem Cells, Cell Line, Tumor (PMID 27515310)
- rucaparib inhibits the reaction [Hydrogen Peroxide results in increased positive regulation of NAD+ ADP-ribosyltransferase activity], in Neural Stem Cells, Cell Line, Tumor (PMID 27515310)
- rucaparib inhibits the reaction [Hydrogen Peroxide results in increased positive regulation of NAD+ ADP-ribosyltransferase activity], in Neuroglia, Cell Line, Tumor (PMID 27515310)
- Irinotecan affects the reaction [rucaparib results in decreased protein poly-ADP-ribosylation], in Rectum, Cell Line, Tumor (PMID 30612311)
- rucaparib affects protein poly-ADP-ribosylation, in Cecum, Cell Line, Tumor (PMID 30612311)
- rucaparib inhibits the reaction [Irinotecan results in increased protein poly-ADP-ribosylation], in Cecum, Cell Line, Tumor (PMID 30612311)
- rucaparib results in decreased protein poly-ADP-ribosylation, in Rectum, Cell Line, Tumor (PMID 30612311)
- rucaparib results in increased response to antineoplastic agent, in Neural Stem Cells, Cell Line, Tumor (PMID 27515310)
- [rucaparib results in increased response to antineoplastic agent] which results in increased susceptibility to 3-Iodobenzylguanidine, in Neural Stem Cells, Cell Line, Tumor (PMID 27515310)
- rucaparib results in increased response to X-ray, in Neural Stem Cells, Cell Line, Tumor (PMID 27515310)
- rucaparib results in increased response to X-ray, in Neuroglia, Cell Line, Tumor (PMID 27515310)
- [rucaparib results in increased response to X-ray] which results in increased expression of H2AX protein modified form, in Neuroglia, Cell Line, Tumor (PMID 27515310)
- [rucaparib results in increased response to X-ray] which results in increased expression of H2AX protein modified form, in Neural Stem Cells, Cell Line, Tumor (PMID 27515310)
